# pyrogallol-phloroglucinol isomerase small subunit
KEGG ortholog K28789
Symbol: bthL
EC: 5.4.4.9

## Reactions catalysed
  1,2,3-Trihydroxybenzene <=> Phloroglucinol (R04297)

## Pathways
  Aminobenzoate degradation (map00627)
  Microbial metabolism in diverse environments (map01120)

## Functional classification
  Enzymes > 5. Isomerases > 5.4  Intramolecular transferases > 5.4.4  Transferring hydroxy groups > 5.4.4.9  pyrogallol-phloroglucinol isomerase

## Cross-references
  COG: COG0437 COG4932
  GO: 0018706
  TC: 5.A.3.7

## References
  Reichenbecher W et al. One molecule of molybdopterin guanine dinucleotide is associated with each subunit of the heterodimeric Mo-Fe-S protein transhydroxylase of Pelobacter  acidigallici as determined by SDS/PAGE and mass spectrometry. Eur J Biochem 237:406-13 (1996) PMID:8647079
  Messerschmidt A et al. Crystal structure of pyrogallol-phloroglucinol transhydroxylase, an Mo enzyme capable of intermolecular hydroxyl transfer between phenols. Proc Natl Acad Sci U S A 101:11571-6 (2004) doi:10.1073/pnas.0404378101
